L-tryptophan biosynthesis in Leptospira interrogans serogroup Icterohaemorrhagiae serovar copenhageni (strain Fiocruz L1-130)

Class: Amino-acid biosynthesis

Sub-pathway: L-tryptophan from chorismate
Step 2 of 5: Anthranilate phosphoribosyltransferase, gene trpD (LIC_12541), UniProt Q72PD0, EC 2.4.2.18
  N-(5-phospho-beta-D-ribosyl)anthranilate + diphosphate = 5-phospho-alpha-D-ribose 1-diphosphate + anthranilate [RHEA:11768]
  Cofactors: Mg(2+)
  Evidence for the pathway: by sequence model
Step 3 of 5: N-(5'-phosphoribosyl)anthranilate isomerase, gene trpF (LIC_11773), UniProt Q72RH2, EC 5.3.1.24
  N-(5-phospho-beta-D-ribosyl)anthranilate = 1-(2-carboxyphenylamino)-1-deoxy-D-ribulose 5-phosphate [RHEA:21540]
  Evidence for the pathway: by sequence model
Step 4 of 5: Indole-3-glycerol phosphate synthase, gene trpC (LIC_12786), UniProt Q72NP6, EC 4.1.1.48
  1-(2-carboxyphenylamino)-1-deoxy-D-ribulose 5-phosphate + H(+) = (1S,2R)-1-C-(indol-3-yl)glycerol 3-phosphate + CO2 + H2O [RHEA:23476]
  Evidence for the pathway: by sequence model
Step 5 of 5: Tryptophan synthase alpha chain, gene trpA (LIC_10860), UniProt Q72U04, EC 4.2.1.20
  (1S,2R)-1-C-(indol-3-yl)glycerol 3-phosphate + L-serine = D-glyceraldehyde 3-phosphate + L-tryptophan + H2O [RHEA:10532]
  Function: The alpha subunit is responsible for the aldol cleavage of indoleglycerol phosphate to indole and glyceraldehyde 3-phosphate.
  Evidence for the pathway: by sequence model
Step 5 of 5: Tryptophan synthase beta chain, gene trpB (LIC_10859), UniProt Q72U05, EC 4.2.1.20
  (1S,2R)-1-C-(indol-3-yl)glycerol 3-phosphate + L-serine = D-glyceraldehyde 3-phosphate + L-tryptophan + H2O [RHEA:10532]
  Cofactors: pyridoxal 5'-phosphate
  Evidence for the pathway: by sequence model
